Rubidium
Mesocricetus auratus, Comparative Toxicogenomics Database, MeSH D012413

Effects on cell and tissue processes:
- [Diazoxide results in increased positive regulation of inward rectifier potassium channel activity] which results in increased export of Rubidium, in COS Cells (PMID 28842488)
